Organism: Mycolicibacterium paratuberculosis (strain ATCC BAA-968 / K-10) (Mycobacterium paratuberculosis)

Member: Peroxynitrite isomerase 2, gene MAP_0643c, UniProt Q743E2, EC 5.99.-.-
  peroxynitrite => nitrate [RHEA:63116]
  Cofactors: heme b
  Function: Heme-binding protein able to scavenge peroxynitrite and to protect free L-tyrosine against peroxynitrite-mediated nitration, by acting as a peroxynitrite isomerase that converts peroxynitrite to nitrate. Therefore, this protein likely plays a role in peroxynitrite sensing and in the detoxification of reactive nitrogen and oxygen species (RNS and ROS, respectively). Is able to bind nitric oxide (NO) in vitro, but may act as a sensor of peroxynitrite levels in vivo.
  Evidence for the pathway: by sequence model
Member: Peroxynitrite isomerase 1, gene MAP_2833c, UniProt Q73W27, EC 5.99.-.-
  peroxynitrite => nitrate [RHEA:63116]
  Cofactors: heme b
  Function: Heme-binding protein able to scavenge peroxynitrite and to protect free L-tyrosine against peroxynitrite-mediated nitration, by acting as a peroxynitrite isomerase that converts peroxynitrite to nitrate. Therefore, this protein likely plays a role in peroxynitrite sensing and in the detoxification of reactive nitrogen and oxygen species (RNS and ROS, respectively). Is able to bind nitric oxide (NO) in vitro, but may act as a sensor of peroxynitrite levels in vivo.
  Evidence for the pathway: by sequence model

Pathway: Nitrogen metabolism in Mycolicibacterium paratuberculosis (strain ATCC BAA-968 / K-10) (Mycobacterium paratuberculosis).
